MNXR116562: RXN-10880.c

Reaction: adenosine 3',5'-bisphosphate (MNXM1103458) + 24-epi-cathasterone-22-O-sulfate (MNXM14426) = 3'-phosphoadenylyl sulfate (MNXM1104555) + 24-epicathasterone (MNXM819803)
Mass and charge balanced.
Compounds:
- adenosine 3',5'-bisphosphate (MNXM1103458; chebi:58343), C10H11N5O10P2, charge -4, SMILES NC1=NC=NC2=C1N=CN2[C@@H]1O[C@H](COP(=O)([O-])[O-])[C@@H](OP(=O)([O-])[O-])[C@H]1O
- 24-epi-cathasterone-22-O-sulfate (MNXM14426; chebi:136768), C28H48O6S, charge 0, SMILES CC(C)[C@@H](C)C[C@H](OS(=O)(=O)O)[C@@H](C)[C@H]1CC[C@H]2[C@@H]3CC(=O)[C@H]4C[C@@H](O)CC[C@]4(C)[C@H]3CC[C@]12C
- 3'-phosphoadenylyl sulfate (MNXM1104555; chebi:58339), C10H11N5O13P2S, charge -4, SMILES NC1=NC=NC2=C1N=CN2[C@@H]1O[C@H](COP(=O)([O-])OS(=O)(=O)[O-])[C@@H](OP(=O)([O-])[O-])[C@H]1O
- 24-epicathasterone (MNXM819803; metacycM:CPD-11837), C28H48O3, charge 0, SMILES CC(C)[C@@H](C)C[C@H](O)[C@@H](C)[C@H]1CC[C@H]2[C@@H]3CC(=O)[C@H]4C[C@@H](O)CC[C@]4(C)[C@H]3CC[C@]12C
EC numbers: 2.8.2

The same reaction in each source database:
- MetaCyc RXN-10880: 3'-phosphoadenylyl-sulfate + 24-epicathasterone => adenosine 3',5'-bisphosphate + 24-epicathasterone-22-O-sulfate + H+
- SABIO-RK 15234: 3'-Phosphoadenylyl sulfate + 24-epi-Cathasterone = Adenosine 3',5'-bisphosphate + 24-epi-Cathasterone-22-O-sulfate
- ModelSEED rxn21178 (RXN-10880.c): 3-phosphoadenylylsulfate + 24-epicathasterone = Adenosine 3-5-bisphosphate + H+ + 24-epicathasterone-22-O-sulfate
